The Unknown IT-5 (UIT5) Family (TC 9.B.52)

Transporter Classification Database family. Class 9: Incompletely Characterized Transport Systems; subclass 9.B: Putative transport proteins.

The YaiO integral membrand barrel protein of E. coli has been shown to be present in the outer membrane (Marani et al. 2006). All members of the family have an N-terminal transmembrane targetting TMS and 14, 13 or 12 putative TM β-strands. Although a few members of the family are annotated as acyl transferases, and others are annotated as outer membrane lipoproteins, most of them are annotated as YaiO family members. No published functional data establish the porin activity of YaiO, but homology with several established porins of the Outer Membrane Pore-forming Protein (OMPP) Superfamily I and its predicted topology has led to the conclusion that YaiO is a functional β-barrel porin.